ANK2
Organism: Homo sapiens
Identifier: Q01484
Protein name: Ankyrin-2

Regulation collected from pathway and interaction resources:
- NRCAM (Neuronal cell adhesion molecule) activates ANK2 [HPRD, SIGNOR; PMID 11449000, 7961622]
- OBSCN (Obscurin) activates ANK2 [HPRD, PhosphoPoint, SIGNOR, SPIKE; PMID 12527750, 19840192]
- CHL1 (Neural cell adhesion molecule L1-like protein) activates ANK2 [SIGNOR; PMID 7961622]
- NFASC (Neurofascin) activates ANK2 [SIGNOR; PMID 7961622]
- AR (Androgen receptor) regulates transcription of ANK2 [HTRIdb; PMID 20610535]
- hsa-miR-122a;hsa-miR-122 targets the mRNA of ANK2 [miRTarBase; PMID 19296470]
- Binding partners, no direction known: L1CAM [HINT, HPRD; PMID 36950384, 9638342, 9832558]; NCK1 [DOMINO, SPIKE; PMID 17474147]

Intercellular roles and location: intracellular, ion channel, plasma membrane, transporter